Curated chemical-gene interactions, Comparative Toxicogenomics Database
Organism: Anguilla japonica

Interactions in context:
- HSD11B2 protein results in increased chemical synthesis of the compound (PMID 22796344)

Compound: 11-ketotestosterone (MeSH C003600)
